Activation of EGFR/PI3K/Akt signaling pathway
Downregulation of microRNA-4295 enhances cisplatin-induced gastric cancer cell apoptosis through the EGFR/PI3K/Akt signaling pathway by targeting LRIG1. Rong Yan, et al. Int J Oncol. 2018 Dec;53(6):2566-2578. PMC6203147, F10

Regulatory mechanisms by which miR-4295 influences the apoptosis in DDP-induced GC cells through activating the EGFR/PI3K/Akt signaling pathway by targeting LRIG1. miR, microRNA; DDP, cisplatin; GC, gastric cancer; EGFR, epidermal growth factor receptor; PI3K, phos-phoinositide 3-kinase; Akt, protein kinase B.

Text mining of the figure suggests these Homo sapiens genes: LRIG1, MIR4295, BAX
Text mining of the figure suggests these Mus musculus genes: Lrig1, Bax, Bc1
